# CueR regulon

Organism: Vibrio salmonicida LFI1238
Source: RegPrecise 3
Regulator type: Transcription factor
Regulation mode: activator (repressor)
Size: 8 genes in 3 operons
Method: comparative genomics reconstruction; positions are relative to the first gene's start codon

Regulated operons:
- VCA0262-cusC-cusB-cusA-cusF. Site: ACCTTACCCTAAGTGGAAGGC at -59 (score 5.4). Genes: VCA0262 (VSAL_II0717): Conserved hypothetical protein; cusC (VSAL_II0716): Heavy metal RND efflux outer membrane protein, CzcC family; cusB (VSAL_II0715): Cobalt/zinc/cadmium efflux RND transporter, membrane fusion protein, CzcB family; cusA (VSAL_II0714): Cation efflux system protein CusA, transmembrane protein; cusF (VSAL_II0713): putative blue copper protein.
- copA-copG. Site: ACCTTCCATTTACTGTAAGGT at -61 (score 5.5). Genes: copA (VSAL_I0802): Copper-translocating P-type ATPase (EC 3.6.3.4); copG (VSAL_I0801): Predicted metal-binding protein.
- cueR. Site: ACCTTACAGTAAATGGAAGGT at -47 (score 5.5). Genes: cueR (VSAL_I0803): Copper-responsive transcriptional regulator, MerR family.

Biological process: Copper resistance
Effector: Copper ion, (Cu+)
Regulator family: MerR
Regulator locus tag: VSAL_I0803
Regulog: CueR - Vibrionales
